MNXR155249: CDP-choline: diacylglycerol choline phosphotransferase (20:5(5Z,8Z,11Z,14Z,17Z)/16:0)

Reaction: 1,2-Diacyl-sn-glycerol(20:5(5Z,8Z,11Z,14Z,17Z)/16:0) (MNXM1091563) + CDP-choline (MNXM1103046) = Phosphatidylcholine(20:5(5Z,8Z,11Z,14Z,17Z)/16:0) (MNXM1093794) + CMP (MNXM1103302)
Not balanced or not checked.
Compounds:
- 1,2-Diacyl-sn-glycerol(20:5(5Z,8Z,11Z,14Z,17Z)/16:0) (MNXM1091563; biggM:12dgr205n3160)
- CDP-choline (MNXM1103046; chebi:58779), C14H25N4O11P2, charge -1, SMILES C[N+](C)(C)CCOP(=O)([O-])OP(=O)([O-])OC[C@H]1O[C@@H](N2C=CC(N)=NC2=O)[C@H](O)[C@@H]1O
- Phosphatidylcholine(20:5(5Z,8Z,11Z,14Z,17Z)/16:0) (MNXM1093794; biggM:pc205n3160)
- CMP (MNXM1103302; chebi:60377), C9H12N3O8P, charge -2, SMILES NC1=NC(=O)N([C@@H]2O[C@H](COP(=O)([O-])[O-])[C@@H](O)[C@H]2O)C=C1

The same reaction in each source database:
- BiGG CHOPT_EPA_PALM_c (CDP-choline: diacylglycerol choline phosphotransferase (20:5(5Z,8Z,11Z,14Z,17Z)/16:0)): CMP C9H12N3O8P + H+ + Phosphatidylcholine(20:5(5Z,8Z,11Z,14Z,17Z)/16:0) = CDPcholine C14H25N4O11P2 + 1,2-Diacyl-sn-glycerol(20:5(5Z,8Z,11Z,14Z,17Z)/16:0)
